The Hypoxia-Inducible Factor-1α (HIF) Family (TC 8.A.241)

Transporter Classification Database family. Class 8: Accessory Factors Involved in Transport; subclass 8.A: Auxiliary transport proteins.

The Hypoxia-Inducible Factor-1α (HIF) Family Vasodilation in response to low oxygen (O2) tension (hypoxic vasodilation) is an essential homeostatic response of systemic arteries that facilitates O2 supply to tissues according to demand, but how blood vessels react to O2 deficiency is poorly understood. A common belief is that arterial myocytes are O2-sensitive. Supporting this concept, it has been shown that the activity of myocyte L-type Ca2+channels, the main ion channels responsible for vascular contractility, is reversibly inhibited by hypoxia. Moreno-Domínguez et al. 2024 showed that genetic or pharmacological disruption of mitochondrial electron transport selectively abolishes O2 modulation of Ca2+ channels and hypoxic vasodilation. Mitochondria function as O2 sensors and effectors that signal myocyte Ca2+ channels due to constitutive Hif1α-mediated expression of specific electron transport subunit isoforms. These findings reveal the acute O2-sensing mechanisms of vascular cells and may guide new developments in vascular pharmacology.